Complex: Dynein-1 complex, variant 3
Organism: Homo sapiens
Complex Portal accession: CPX-26369
Assembly: Heterododecamer

Multi-protein molecular motor. Dynein-1 is one of three major classes of dynein, which share a conserved motor domain that couples ATP hydrolysis with conformational changes to power intracellular retrograde movement of cargoes including vesicles and organelles along microtubules within the cytoplasm. Mutations in DYNC1H1 have been implicated in neurological disorders including an axonal form of Charcot-Marie-Tooth disease.

Properties: Roughly around 1.4MDa, Dynein-1 is composed of 12 copies of six different proteins in humans. Dynein-1 is typically composed of three types of light chains (LC) commonly shared between dyneins, and three chains specific to dynein-1, which includes the force-generating motor-domain-containing heavy chains DYNC1H1 with a ring of six ATPases associated with diverse cellular activities (AAA+) modules. The other components arise from a pool of two LC-intermediates, DYNC1LI1/2, four LCs DYNLRB1/2, DYNLL1/2, DYNLT1/3, and two different intermediate chains (ICs), DYNC1I1 and DYNC1I2. The Light ICs serve as a major binding interface for cargo-adaptor proteins, the ICs interact with dynactin (CPX-26352) while the LCs are reported to bind to distinct cargo protein subsets to create diversity in cargo-dynein interactions.

Gene Ontology: cytoskeletal motor activity (GO:0003774); cytoplasmic dynein complex (GO:0005868); minus-end-directed microtubule motor activity (GO:0008569); positive regulation of intracellular transport (GO:0032388)

Components:
1. DYNC1I1 (Cytoplasmic dynein 1 intermediate chain 1, UniProt O14576), 2 copies
2. DYNC1LI2 (Cytoplasmic dynein 1 light intermediate chain 2, UniProt O43237), 2 copies
3. DYNLL1 (Dynein light chain 1, cytoplasmic, UniProt P63167), 2 copies
4. DYNLT1 (Dynein light chain Tctex-type 1, UniProt P63172), 2 copies
5. DYNC1H1 (Cytoplasmic dynein 1 heavy chain 1, UniProt Q14204), 2 copies
6. DYNLRB1 (Dynein light chain roadblock-type 1, UniProt Q9NP97), 2 copies

Disease: CHARCOT-MARIE-TOOTH DISEASE, AXONAL, TYPE 2O [MIM:614228; MONDO:0018993]: An axonal form of Charcot-Marie-Tooth disease, a disorder of the peripheral nervous system, characterized by progressive weakness and atrophy, initially of the peroneal muscles and later of the distal muscles of the arms. Charcot-Marie-Tooth disease is classified in two main groups on the basis of electrophysiologic properties and histopathology: primary peripheral demyelinating neuropathies (designated CMT1 when they are dominantly inherited) and primary peripheral axonal neuropathies (CMT2). Neuropathies of the CMT2 group are characterized by signs of axonal degeneration in the absence of obvious myelin alterations, normal or slightly reduced nerve conduction velocities, and progressive distal muscle weakness and atrophy.
PDB structures: 5OWO, 6F1V
Evidence: biological system reconstruction evidence based on paralogy evidence used in manual assertion (ECO:0005546)
References: PMID 24986880, PMID 29662141, PMID 33957056, PMID 30016153, PMID 35006274, PMID 36973253